Curated chemical-gene interactions, Comparative Toxicogenomics Database
Organism: Homo sapiens

Interactions in context:
- ALB protein binds to and affects the transport of the compound (PMID 8831264)

Compound: Hydroxybenzoates (MeSH D062385)
